Organism: not recorded

Reactions catalysed
Oxoglutaric acid + Adenosine triphosphate + tRNA(Glu) => L-Glutamyl-tRNA(Glu) + Adenosine monophosphate + Pyrophosphate
Adenosine triphosphate + L-Glutamic acid + tRNA(Glu) <=> Adenosine monophosphate + Pyrophosphate + L-Glutamyl-tRNA(Glu)

Enzyme or complex: Probable glutamate--tRNA ligase, mitochondrial (Glutamyl-tRNA synthetase 2, mitochondrial, Ears2, UniProt M0RAI4)